Activate, mucosal defense
Key event 1380, AOP-Wiki

Level of organisation: Tissue
Upstream events: Increase, bicarbonate; Increase, mucous; Increase, mucosal blood flow; Increase, surfactant
Downstream events: Inhibit, gastric ulcer formation

Part of:
- Gastric ulcer formation (AOP 217, as key event)